L-valine biosynthesis in Methanocella arvoryzae (strain DSM 22066 / NBRC 105507 / MRE50)

Class: Amino-acid biosynthesis

Sub-pathway: L-valine from pyruvate
Step 2 of 4: Ketol-acid reductoisomerase (NADP(+)), gene ilvC (UNCMA_27190), UniProt Q0W834, EC 1.1.1.86
  (2R)-2,3-dihydroxy-3-methylbutanoate + NADP(+) = (2S)-2-acetolactate + NADPH + H(+) [RHEA:22068]
  (2R,3R)-2,3-dihydroxy-3-methylpentanoate + NADP(+) = (S)-2-ethyl-2-hydroxy-3-oxobutanoate + NADPH + H(+) [RHEA:13493]
  Cofactors: Mg(2+)
  Function: Involved in the biosynthesis of branched-chain amino acids (BCAA). Catalyzes an alkyl-migration followed by a ketol-acid reduction of (S)-2-acetolactate (S2AL) to yield (R)-2,3-dihydroxy-isovalerate. In the isomerase reaction, S2AL is rearranged via a Mg-dependent methyl migration to produce 3-hydroxy-3-methyl-2-ketobutyrate (HMKB). In the reductase reaction, this 2-ketoacid undergoes a metal-dependent reduction by NADPH to yield (R)-2,3-dihydroxy-isovalerate.
  Evidence for the pathway: by sequence model
